4-hydroxy-3-methylbenzaldehyde (cpd35222) in ModelSEED biochemistry

formula C8H8O2, charge 0, mass 136.15; SMILES Cc1cc(C=O)ccc1O; InChIKey BAKYASSDAXQKKY-UHFFFAOYSA-N

MetaCyc CPD-18290

Formed in:
- H2O + 2,4-Dimethylphenol + 2 Acceptor <=> 2 Donor-H2 + 4-hydroxy-3-methylbenzaldehyde (rxn41565, EC 1.17.99.-)
- Acceptor + 4-hydroxy-3-methylbenzyl alcohol <=> Donor-H2 + 4-hydroxy-3-methylbenzaldehyde (rxn43325)
Consumed in:
- H2O + NADP + 4-hydroxy-3-methylbenzaldehyde => NADPH + 2 H+ + 4-hydroxy-3-methylbenzoate (rxn43127, EC 1.2.1.96)